coenzyme A biosynthesis I (bacteria)

Source: MetaCyc pathway diagram

Processes:
1. (R)-4'-phosphopantothenate + cys + CTP => (R)-4'-phosphopantothenoyl-L-cysteine + H+ + CMP + diphosphate
   catalysed by: Dfp (needs or is activated by Mg2+) (inhibited by (R)-4'-phosphopantothenate)
2. H+ + (R)-4'-phosphopantothenoyl-L-cysteine => CO2 + 4'-phosphopantetheine
   catalysed by: Dfp; phosphopantothenoylcysteine decarboxylase; phosphopantothenoylcysteine decarboxylase (phosphopantothenoylcysteine decarboxylase subunit, phosphopantothenoylcysteine decarboxylase subunit, phosphopantothenoylcysteine decarboxylase subunit); CoaC
3. 4'-phosphopantetheine + H+ + ATP => 3'-dephospho-CoA + diphosphate
   catalysed by: 4'-phosphopantetheine adenylyltransferase; CoaD (needs or is activated by Mg2+) (inhibited by coenzyme A); DPCK; pantetheine-phosphate adenylyltransferase
4. ATP + 3'-dephospho-CoA => H+ + ADP + coenzyme A
   catalysed by: DPCK; dephospho-CoA kinase; CoaE

Identifier: COA-PWY
